Snyder-Robinson syndrome
KEGG disease H00597
Category: Congenital malformation

Snyder-Robinson syndrome (SRS) is an X-linked recessive disease which causes mild-to-moderate mental retardation, osteoporosis, facial asymmetry, thin habitus, hypotonia, and a nonspecific movement disorder. This syndrome is caused by missense mutations in the spermine synthase gene.

Genes:
  SMS (spermine synthase)

Pathways:
  Arginine and proline metabolism (hsa00330)
  Glutathione metabolism (hsa00480)
  Cysteine and methionine metabolism (hsa00270)

Classification:
  Human diseases > Congenital malformations > Other congenital malformations
  Human diseases in ICD-11 classification > 20 Developmental anomalies > LD90  Conditions with disorders of intellectual development as a relevant clinical feature

Cross-references:
  ICD-11: LD90.Y
  ICD-10: Q87.8
  MeSH: C536678
  OMIM: 309583

References:
  Becerra-Solano LE et al. A missense mutation, p.V132G, in the X-linked spermine synthase gene (SMS) causes Snyder-Robinson syndrome. Am J Med Genet A 149A:328-35 (2009) doi:10.1002/ajmg.a.32641
  Zhang Z et al. Computational analysis of missense mutations causing Snyder-Robinson syndrome. Hum Mutat 31:1043-9 (2010) doi:10.1002/humu.21310
  Pegg AE and Michael AJ. Spermine synthase. Cell Mol Life Sci 67:113-21 (2010) doi:10.1007/s00018-009-0165-5
  Ropers HH and Hamel BC. X-linked mental retardation. Nat Rev Genet 6:46-57 (2005) doi:10.1038/nrg1501
